Regulator: TRAPPC8
Type: protein
Organism: Homo sapiens
Identifier: Q9Y2L5
Protein name: Trafficking protein particle complex subunit 8

Targets:
1. TRAPPC8 is a component of TRAPP III complex, TRAPPC2 variant (complex). PMID 27066478
2. TRAPPC8 is a component of TRAPP III complex, TRAPPC2B variant (complex). PMID 27066478